# Chromodomain-helicase-DNA-binding protein 3 (gene CHD3, UniProt Q12873, HMDBP11640, locus 17p13.1); also called CHD-3, ATP-dependent helicase CHD3, Mi-2 autoantigen 240 kDa protein, Mi2-alpha, Zinc finger helicase, hZFH

Organism: Homo sapiens
EC: 3.6.4.-
Specific function: Component of the histone deacetylase NuRD complex which participates in the remodeling of chromatin by deacetylating histones. Required for anchoring centrosomal pericentrin in both interphase and mitosis, for spindle organization and centrosome integrity.
Domains: CHDCT2 (PF08074), CHDNT (PF08073), DUF1086 (PF06461), DUF1087 (PF06465)

## Associated metabolites
Adenosine triphosphate; Water; ADP; Phosphate

## Gene Ontology
Biological process: spindle organization; chromatin modification; centrosome organization; regulation of transcription from RNA polymerase II promoter; transcription, DNA-dependent
Cellular component: cytoplasm; NuRD complex; intermediate filament cytoskeleton; centrosome; nucleolus
Molecular function: ATP-dependent DNA helicase activity; ATP binding; DNA binding; zinc ion binding; metal ion binding